Reaction: UDP-D-galactose + Lactosylceramide <=> UDP + iGb3-Cer
KEGG reaction R11320

Equation
UDP-D-galactose + Lactosylceramide <=> UDP + iGb3-Cer

Pathways
Glycosphingolipid biosynthesis - globo and isoglobo series (map00603)
Metabolic pathways (map01100)

Enzymes
2.4.1.152 4-galactosyl-N-acetylglucosaminide 3-alpha-L-fucosyltransferase (EC 2.4.1.87)

Orthologs
alpha-1,3-galactosyltransferase 2 (A3GALT2, K20736): human A3GALT2
